One subsystem of Berzins2022 - Crypthecodinium cohnii medium scale model (BioModels MODEL2112300001), a genome-scale metabolic model of Crypthecodinium cohnii: 5 reactions.

reaction | equation | compartment | EC | gene rule | PMID
Ornithine carbamoyltransferase | L-Ornithine + Carbamoyl phosphate <=> Orthophosphate + L-Citrulline | cytoplasm | 2.1.3.3 | - | -
L-arginine,NADPH:oxygen oxidoreductase (nitric-oxide-forming) | 3 NADPH + 4 Oxygen + 2 L-Arginine + 3 H+ <=> 4 H2O + 3 NADP+ + 2 L-Citrulline + 2 Nitric oxide | cytoplasm | 1.14.13.39 | - | -
Argininosuccinate synthase | ATP + L-Aspartate + L-Citrulline <=> Diphosphate + AMP + N-(L-Arginino)succinate | cytoplasm | 6.3.4.5 | - | -
Argininosuccinate lyase | N-(L-Arginino)succinate <=> L-Arginine + Fumarate | cytoplasm | 4.3.2.1 | - | -
L-Aspartate:2-oxoglutarate aminotransferase[m] | 2-Oxoglutarate + L-Aspartate <=> L-Glutamate + Oxaloacetate | cytoplasm | 2.6.1.1 | - | -

Subsystem: Arginine biosynthesis